TMEM94 (Homo sapiens): relations recorded in Comparative Toxicogenomics Database
Pathway Commons computed the links between genes from records about chemicals. Many just mean that two genes share a chemical or a treatment in the cited papers.

TMEM94 has its expression controlled by NOG [PMID 27188386].
TMEM94 is affected by Aflatoxin B2 alpha [PMID 30157460]; FR900359 [PMID 37730182]; N(alpha)-methyl-L-tryptophan [PMID 31054353]; aflatoxin B1 [PMID 30157460]; benzo[a]pyrene [PMID 30157460]; butanal [PMID 26079696]; cadmium dichloride [PMID 25596134]; caffeine [PMID 35688186]; chloroacetaldehyde [PMID 25596134]; cidofovir anhydrous [PMID 25596134]; cisplatin [PMID 25596134, 27594783]; clodronic acid [PMID 25596134]; coumarin [PMID 35688186]; dicrotophos [PMID 28302478]; dioxygen [PMID 25596134]; disodium selenite [PMID 18175754]; dorsomorphin [PMID 27188386]; doxorubicin [PMID 29803840]; ifosfamide [PMID 25596134]; paracetamol [PMID 26690555, 29067470]; valproic acid [PMID 25979313, 26272509, 27188386].